Organism: Shewanella woodyi (strain ATCC 51908 / MS32)

Sub-pathway: (S)-dihydroorotate from bicarbonate
Step 3 of 3: Dihydroorotase, gene pyrC (Swoo_3761), UniProt B1KEK5, EC 3.5.2.3
  (S)-dihydroorotate + H2O = N-carbamoyl-L-aspartate + H(+) [RHEA:24296]
  Cofactors: Zn(2+)
  Function: Catalyzes the reversible cyclization of carbamoyl aspartate to dihydroorotate.
  Evidence for the pathway: by sequence model

Sub-pathway: orotate from (S)-dihydroorotate (quinone route)
Step 1 of 1: Dihydroorotate dehydrogenase (quinone), gene pyrD (Swoo_2141), UniProt B1KDM8, EC 1.3.5.2
  (S)-dihydroorotate + a quinone = orotate + a quinol [RHEA:30187]
  Cofactors: FMN
  Location: Cell membrane; Peripheral membrane protein
  Evidence for the pathway: by sequence model

Pathway: UMP biosynthesis via de novo pathway (pyrimidine metabolism) in Shewanella woodyi (strain ATCC 51908 / MS32).
